RRP12 (ribosomal RNA processing 12 homolog (S. cerevisiae))
Signalling relations curated in SPIKE. Organism: Homo sapiens.

Interacts with: DDX56 (IP) [PMID 17353931]; MAP3K14 (IP) [PMID 14743216]; AP2M1 (Y2H) [PMID 12421765]; DDX21 (IP) [PMID 17353931]; MAP4K4 [PMID 14743216]